Elucidation of the calcineurin-Crz1 stress response transcriptional network in the human fungal pathogen Cryptococcus neoformans
Elucidation of the calcineurin-Crz1 stress response transcriptional network in the human fungal pathogen Cryptococcus neoformans. Eve W. L. Chow, et al. PLoS Genet. 2017 Apr;13(4):e1006667. PMC5380312, F7

Under stress conditions such as high Ca2+ concentration or thermal stress, calcineurin is activated and dephosphorylates Crz1, resulting in its translocation to the nucleus. In the nucleus, Crz1 upregulates the expression of stress response genes, such as those involved in cell wall maintenance or remodeling and small molecule transport. Calcineurin also translocates to P-bodies and stress granules [] where it may act upon other factors that influence mRNA expression or stability to operate a bifurcated transcriptional/post-transcriptional stress response network necessary for fungal virulence.

Text mining of the figure suggests these Homo sapiens genes: CNA1
